# ZBTB26
Organism: Homo sapiens
Identifier: Q9HCK0
Protein name: Zinc finger and BTB domain-containing protein 26

Regulation collected from pathway and interaction resources:
1. Binding partners, no direction known: SUMO1 [HuRI, IntAct; PMID 25416956, 32296183]; ZBTB26 [HuRI, IntAct; PMID 25416956, 32296183]; ZBTB6 [HuRI, IntAct; PMID 25416956, 32296183]

Intercellular roles and location: intracellular